CellML model, repository ModelEngineering/ExplorerSB: Action potential and contractility changes in [Na(+)](i) overloaded cardiac myocytes: a simulation study

Publication: PMID 10777735

This model has been curated and validated by Penny Noble of Oxford University and is known to run in PCEnv and COR to recreate the published results. The units have been checked and they are consistent. Note that this is the model in steady state and it is the original Faber Rudy model from 2000.
ABSTRACT: Sodium overload of cardiac cells can accompany various pathologies and induce fatal cardiac arrhythmias. We investigate effects of elevated intracellular sodium on the cardiac action potential (AP) and on intracellular calcium using the Luo-Rudy model of a mammalian ventricular myocyte. The results are: 1) During rapid pacing, AP duration (APD) shortens in two phases, a rapid phase without Na(+) accumulation and a slower phase that depends on [Na(+)](i). 2) The rapid APD shortening is due to incomplete deactivation (accumulation) of I(Ks). 3) The slow phase is due to increased repolarizing currents I(NaK) and reverse-mode I(NaCa), secondary to elevated [Na(+)](i). 4) Na(+)-overload slows the rate of AP depolarization, allowing time for greater I(Ca(L)) activation; it also enhances reverse-mode I(NaCa). The resulting increased Ca(2+) influx triggers a greater [Ca(2+)](i) transient. 5) Reverse-mode I(NaCa) alone can trigger Ca(2+) release in a voltage and [Na(+)](i)-dependent manner. 6) During I(NaK) block, Na(+) and Ca(2+) accumulate and APD shortens due to enhanced reverse-mode I(NaCa); contribution of I(K(Na)) to APD shortening is negligible. By slowing AP depolarization (hence velocity) and shortening APD, Na(+)-overload acts to enhance inducibility of reentrant arrhythmias. Shortened APD with elevated [Ca(2+)](i) (secondary to Na(+)-overload) also predisposes the myocardium to arrhythmogenic delayed afterdepolarizations.
The original paper reference is cited below:
Action potential and contractility changes in [Na(+)](i) overloaded cardiac myocytes: a simulation study, Gregory M. Faber and Yoram Rudy, 2000, Biophysical Journal, 78, 2392-2404. PubMed ID: 10777735

Component cell
  values: V = -85.2119 millivolt, R = 8314 joule per kilomole kelvin, T = 310 kelvin, F = 96485 coulomb per mole, stim_start = 100 ms, stim_end = 9e+06 ms, stim_period = 1000 ms, stim_duration = 2 ms, stim_amplitude = -25.5 microA per microF
  I_st = {stim_amplitude if time >= stim_start and time <= stim_end and time - stim_start - floor((time - stim_start) / stim_period) * stim_period <= stim_duration; otherwise 0}
  dVdt = -(i_Na + i_Ca_L + i_Ca_T + i_Kr + i_Ks + i_K_Na + i_K_ATP + i_to + i_K1 + i_Kp + i_NaCa + i_p_Ca + i_Na_b + i_Ca_b + i_NaK + i_ns_Ca + I_st)
  d(V)/dtime = dVdt
Component fast_sodium_current
  values: g_Na = 16 milliS per microF
  E_Na = R * T / F * ln(Nao / Nai)
  i_Na = g_Na * m^3 * h * j * (V - E_Na)
Component fast_sodium_current_m_gate
  values: m = 0.00149183, delta_m = 1e-05 millivolt
  E0_m = V + 47.13
  alpha_m = {0.32 * E0_m / (1 - exp((-0.1) * E0_m)) if abs(E0_m) >= delta_m; otherwise 3.2}
  beta_m = 0.08 * exp((-V) / 11)
  d(m)/dtime = alpha_m * (1 - m) - beta_m * m
Component fast_sodium_current_h_gate
  values: h = 0.985597
  alpha_h = {0.135 * exp((80 + V) / (-6.8)) if V < -40; otherwise 0}
  beta_h = {3.56 * exp(0.079 * V) + 310000 * exp(0.35 * V) if V < -40; otherwise 1 / (0.13 * (1 + exp((V + 10.66) / (-11.1))))}
  d(h)/dtime = alpha_h * (1 - h) - beta_h * h
Component fast_sodium_current_j_gate
  values: j = 0.990898
  alpha_j = {(-(127140 * exp(0.2444 * V) + 3.474e-05 * exp((-0.04391) * V))) * (V + 37.78) / (1 + exp(0.311 * (V + 79.23))) if V < -40; otherwise 0}
  beta_j = {0.1212 * exp((-0.01052) * V) / (1 + exp((-0.1378) * (V + 40.14))) if V < -40; otherwise 0.3 * exp((-2.535e-07) * V) / (1 + exp((-0.1) * (V + 32)))}
  d(j)/dtime = alpha_j * (1 - j) - beta_j * j
Component L_type_Ca_channel
  values: gamma_Nai = 0.75, gamma_Nao = 0.75, gamma_Ki = 0.75, gamma_Ko = 0.75, gamma_Cai = 1, gamma_Cao = 0.341, P_Ca = 0.00054 litre per farad millisecond, P_Na = 6.75e-07 litre per farad millisecond, P_K = 1.93e-07 litre per farad millisecond
  I_CaCa = P_Ca * 2^2 * V * F^2 / (R * T) * (gamma_Cai * Cai * exp(2 * V * F / (R * T)) - gamma_Cao * Cao) / (exp(2 * V * F / (R * T)) - 1)
  I_CaNa = P_Na * 1^2 * V * F^2 / (R * T) * (gamma_Nai * Nai * exp(1 * V * F / (R * T)) - gamma_Nao * Nao) / (exp(1 * V * F / (R * T)) - 1)
  I_CaK = P_K * 1^2 * V * F^2 / (R * T) * (gamma_Ki * Ki * exp(1 * V * F / (R * T)) - gamma_Ko * Ko) / (exp(1 * V * F / (R * T)) - 1)
  i_CaCa = d * f * f_Ca * I_CaCa
  i_CaNa = d * f * f_Ca * I_CaNa
  i_CaK = d * f * f_Ca * I_CaK
  i_Ca_L = i_CaCa + i_CaK + i_CaNa
Component L_type_Ca_channel_d_gate
  values: d = 5.82597e-06
  E0_d = V + 10
  d_infinity = 1 / (1 + exp((-E0_d) / 6.24))
  tau_d = {1 / (0.035 * 6.24 * 2) if abs(E0_d) < 1e-05; otherwise 1 * d_infinity * (1 - exp((-E0_d) / 6.24)) / (0.035 * E0_d)}
  alpha_d = d_infinity / tau_d
  beta_d = (1 - d_infinity) / tau_d
  d(d)/dtime = alpha_d * (1 - d) - beta_d * d
Component L_type_Ca_channel_f_gate
  values: f = 0.997765
  f_infinity = 1 / (1 + exp((V + 35.06) / 8.6)) + 0.6 / (1 + exp((50 - V) / 20))
  tau_f = 1 / (0.0197 * exp(-(0.0337 * (V + 10))^2) + 0.02)
  alpha_f = f_infinity / tau_f
  beta_f = (1 - f_infinity) / tau_f
  d(f)/dtime = alpha_f * (1 - f) - beta_f * f
Component L_type_Ca_channel_f_Ca_gate
  values: Km_Ca = 0.0006 millimolar
  f_Ca = 1 / (1 + Cai / Km_Ca)
Component T_type_Ca_channel
  values: g_CaT = 0.05 milliS per microF
  i_Ca_T = g_CaT * b * b * g * (V - E_Ca)
Component T_type_Ca_channel_b_gate
  values: b = 0.00136738
  b_inf = 1 / (1 + exp((-(V + 14)) / 10.8))
  tau_b = 3.7 + 6.1 / (1 + exp((V + 25) / 4.5))
  d(b)/dtime = (b_inf - b) / tau_b
Component T_type_Ca_channel_g_gate
  values: g = 0.988814
  g_inf = 1 / (1 + exp((V + 60) / 5.6))
  tau_g = {(-0.875) * V + 12 if V <= 0; otherwise 12}
  d(g)/dtime = (g_inf - g) / tau_g
Component rapid_delayed_rectifier_potassium_current
  values: G_Kr = 0.02614 milliS per microF
  g_Kr = G_Kr * sqrt(Ko / 5.4)
  Rect = 1 / (1 + exp((V + 9) / 22.4))
  i_Kr = g_Kr * xr * Rect * (V - E_K)
Component rapid_delayed_rectifier_potassium_current_xr_gate
  values: xr = 0.0002047
  xr_infinity = 1 / (1 + exp((-(V + 21.5)) / 7.5))
  tau_xr = 1 / (0.00138 * (V + 14.2) / (1 - exp((-0.123) * (V + 14.2))) + 0.00061 * (V + 38.9) / (exp(0.145 * (V + 38.9)) - 1))
  d(xr)/dtime = (xr_infinity - xr) / tau_xr
Component slow_delayed_rectifier_potassium_current
  values: G_Ks = 0.433 milliS per microF, PNaK = 0.01833
  E_Ks = R * T / F * ln((Ko + PNaK * Nao) / (Ki + PNaK * Nai))
  g_Ks = G_Ks * (1 + 0.6 / (1 + (3.8e-05 / Cai)^1.4))
  i_Ks = g_Ks * xs1 * xs2 * (V - E_Ks)
Component slow_delayed_rectifier_potassium_current_xs1_gate
  values: xs1 = 0.00660747
  xs1_infinity = 1 / (1 + exp((-(V - 1.5)) / 16.7))
  tau_xs1 = 1 / (7.19e-05 * (V + 30) / (1 - exp((-0.148) * (V + 30))) + 0.000131 * (V + 30) / (exp(0.0687 * (V + 30)) - 1))
  d(xs1)/dtime = (xs1_infinity - xs1) / tau_xs1
Component slow_delayed_rectifier_potassium_current_xs2_gate
  values: xs2 = 0.0303768
  xs2_infinity = 1 / (1 + exp((-(V - 1.5)) / 16.7))
  tau_xs2 = 4 / (7.19e-05 * (V + 30) / (1 - exp((-0.148) * (V + 30))) + 0.000131 * (V + 30) / (exp(0.0687 * (V + 30)) - 1))
  d(xs2)/dtime = (xs2_infinity - xs2) / tau_xs2
Component time_independent_potassium_current
  values: G_K1 = 0.75 milliS per microF
  g_K1 = G_K1 * sqrt(Ko / 5.4)
  E_K = R * T / F * ln(Ko / Ki)
  i_K1 = g_K1 * K1_infinity * (V - E_K)
Component time_independent_potassium_current_K1_gate
  alpha_K1 = 1.02 / (1 + exp(0.2385 * (V - E_K - 59.215)))
  beta_K1 = 1 * (0.49124 * exp(0.08032 * (V - E_K + 5.476)) + exp(0.06175 * (V - E_K - 594.31))) / (1 + exp((-0.5143) * (V - E_K + 4.753)))
  K1_infinity = alpha_K1 / (alpha_K1 + beta_K1)
Component plateau_potassium_current
  values: g_Kp = 0.00552 milliS per microF
  Kp = 1 / (1 + exp((7.488 - V) / 5.98))
  i_Kp = g_Kp * Kp * (V - E_K)
Component sodium_activated_potassium_current
  values: g_K_Na = 0.12848 milliS per microF, nKNa = 2.8, kdKNa = 66 millimolar
  pona = 0.85 / (1 + (kdKNa / Nai)^nKNa)
  pov = 0.8 - 0.65 / (1 + exp((V + 125) / 15))
  i_K_Na = g_K_Na * pona * pov * (V - E_K)
Component ATP_sensitive_potassium_current
  values: i_K_ATP_on = 1, nATP = 0.24, nicholsarea = 5e-05, ATPi = 3 millimolar, hATP = 2, kATP = 0.00025 millimolar
  g_K_ATP = i_K_ATP_on * 0.000193 / nicholsarea
  pATP = 1 / (1 + (ATPi / kATP)^hATP)
  GKbaraATP = g_K_ATP * pATP * (Ko / 4)^nATP
  i_K_ATP = GKbaraATP * (V - E_K)
Component transient_outward_current
  g_to = 0 * 0.5
  rvdv = exp(V / 100)
  i_to = g_to * zdv^3 * ydv * rvdv * (V - E_K)
Component transient_outward_current_zdv_gate
  values: zdv = 0.0144622
  alpha_zdv = 10 * exp((V - 40) / 25) / (1 + exp((V - 40) / 25))
  beta_zdv = 10 * exp((-(V + 90)) / 25) / (1 + exp((-(V + 90)) / 25))
  tau_zdv = 1 / (alpha_zdv + beta_zdv)
  zdv_ss = alpha_zdv / (alpha_zdv + beta_zdv)
  d(zdv)/dtime = (zdv_ss - zdv) / tau_zdv
Component transient_outward_current_ydv_gate
  values: ydv = 0.999946
  alpha_ydv = 0.015 / (1 + exp((V + 60) / 5))
  beta_ydv = 0.1 * exp((V + 25) / 5) / (1 + exp((V + 25) / 5))
  tau_ydv = 1 / (alpha_ydv + beta_ydv)
  ydv_ss = alpha_ydv / (alpha_ydv + beta_ydv)
  d(ydv)/dtime = (ydv_ss - ydv) / tau_ydv
Component sarcolemmal_calcium_pump
  values: K_mpCa = 0.0005 millimolar, I_pCa = 1.15 microA per microF
  i_p_Ca = I_pCa * Cai / (K_mpCa + Cai)
Component sodium_background_current
  values: g_Nab = 0.004 milliS per microF
  i_Na_b = g_Nab * (V - E_Na)
Component calcium_background_current
  values: g_Cab = 0.003016 milliS per microF
  E_Ca = R * T / (2 * F) * ln(Cao / Cai)
  i_Ca_b = g_Cab * (V - E_Ca)
Component sodium_potassium_pump
  values: I_NaK = 2.25 microA per microF, K_mNai = 10 millimolar, K_mKo = 1.5 millimolar
  sigma = 1 / 7 * (exp(Nao / 67.3) - 1)
  f_NaK = 1 / (1 + 0.1245 * exp((-0.1) * V * F / (R * T)) + 0.0365 * sigma * exp((-V) * F / (R * T)))
  i_NaK = I_NaK * f_NaK * 1 / (1 + (K_mNai / Nai)^2) * Ko / (Ko + K_mKo)
Component non_specific_calcium_activated_current
  values: K_m_ns_Ca = 0.0012 millimolar
  P_ns_Ca = 1.75e-07
  I_ns_Na = P_ns_Ca * 1^2 * V * F^2 / (R * T) * (gamma_Nai * Nai * exp(1 * V * F / (R * T)) - gamma_Nao * Nao) / (exp(1 * V * F / (R * T)) - 1)
  I_ns_K = P_ns_Ca * 1^2 * V * F^2 / (R * T) * (gamma_Ki * Ki * exp(1 * V * F / (R * T)) - gamma_Ko * Ko) / (exp(1 * V * F / (R * T)) - 1)
  i_ns_Na = I_ns_Na * 1 / (1 + (K_m_ns_Ca / Cai)^3)
  i_ns_K = I_ns_K * 1 / (1 + (K_m_ns_Ca / Cai)^3)
  i_ns_Ca = i_ns_Na + i_ns_K
Component Na_Ca_exchanger
  values: c1 = 0.00025 microA per microF, c2 = 0.0001, gamma = 0.15
  i_NaCa = c1 * exp((gamma - 1) * V * F / (R * T)) * (exp(V * F / (R * T)) * Nai^3 * Cao - Nao^3 * Cai) / (1 + c2 * exp((gamma - 1) * V * F / (R * T)) * (exp(V * F / (R * T)) * Nai^3 * Cao + Nao^3 * Cai))
Component calcium_dynamics
  values: G_rel_max = 60 per ms, G_rel_overload = 4 per ms, tau_tr = 180 ms, K_mrel = 0.0008 millimolar, delta_Ca_ith = 0.00018 millimolar, CSQN_max = 10 millimolar, K_mCSQN = 0.8 millimolar, K_mup = 0.00092 millimolar, I_up = 0.00875 millimolar per ms, Ca_NSR_max = 15 millimolar, Cai = 0.000117482 millimolar, Cao = 1.8 millimolar, Ca_JSR = 1.12791 millimolar, Ca_NSR = 1.76731 millimolar, K_mTn = 0.0005 millimolar, K_mCMDN = 0.00238 millimolar, Tn_max = 0.07 millimolar, CMDN_max = 0.05 millimolar, APtrack = 9.65911e-196, APtrack2 = 5.33945e-195, APtrack3 = 0.000129515, Cainfluxtrack = 2.6938e-196 millimolar, OVRLDtrack = 0, OVRLDtrack2 = 0, OVRLDtrack3 = 0, CSQNthresh = 0.7, Logicthresh = 0.98
  d(APtrack)/dtime = {100 * (1 - APtrack) - 0.5 * APtrack if dVdt > 150; otherwise (-0.5) * APtrack}
  d(APtrack2)/dtime = {100 * (1 - APtrack2) - 0.5 * APtrack2 if APtrack < 0.2 and APtrack > 0.18; otherwise (-0.5) * APtrack2}
  d(APtrack3)/dtime = {100 * (1 - APtrack3) - 0.5 * APtrack3 if APtrack < 0.2 and APtrack > 0.18; otherwise (-0.01) * APtrack3}
  d(Cainfluxtrack)/dtime = {(-1) * A_cap * (i_CaCa + i_Ca_T - 2 * i_NaCa + i_p_Ca + i_Ca_b) / (2 * V_myo * F) if APtrack > 0.2; 0 if APtrack2 > 0.01 and APtrack <= 0.2; otherwise (-0.5) * Cainfluxtrack}
  d(OVRLDtrack)/dtime = {50 * (1 - OVRLDtrack) if 1 / (1 + K_mCSQN / Ca_JSR) > CSQNthresh and OVRLDtrack3 < 0.37 and APtrack3 < 0.37; otherwise (-0.5) * OVRLDtrack}
  d(OVRLDtrack2)/dtime = {50 * (1 - OVRLDtrack2) if OVRLDtrack > Logicthresh and OVRLDtrack2 < Logicthresh; otherwise (-0.5) * OVRLDtrack2}
  d(OVRLDtrack3)/dtime = {50 * (1 - OVRLDtrack3) if OVRLDtrack > Logicthresh and OVRLDtrack3 < Logicthresh; otherwise (-0.01) * OVRLDtrack3}
  G_rel_Viswanathan = {G_rel_max * (Cainfluxtrack - delta_Ca_ith) / (K_mrel + Cainfluxtrack - delta_Ca_ith) * (1 - APtrack2) * APtrack2 if Cainfluxtrack > delta_Ca_ith; G_rel_overload * (1 - OVRLDtrack2) * OVRLDtrack2 if Cainfluxtrack <= delta_Ca_ith and OVRLDtrack2 > 0; otherwise 0}
  RyRopen = 1 / (1 + exp(2) * APtrack2)
  RyRclose = 1 - RyRopen
  G_rel = RyRopen * RyRclose * 150 / (1 + exp((i_CaCa + i_Ca_T - 2 * i_NaCa + i_p_Ca + i_Ca_b + 5) / 0.9))
  i_rel = G_rel * (Ca_JSR - Cai)
  i_up = I_up * Cai / (Cai + K_mup)
  K_leak = I_up / Ca_NSR_max
  i_leak = K_leak * Ca_NSR
  i_tr = (Ca_NSR - Ca_JSR) / tau_tr
  d(Ca_JSR)/dtime = 1 / (1 + CSQN_max * K_mCSQN / (K_mCSQN + Ca_JSR)^2) * (i_tr - i_rel)
  d(Ca_NSR)/dtime = (-i_tr) * V_JSR / V_NSR - i_leak + i_up
  d(Cai)/dtime = 1 / (1 + CMDN_max * K_mCMDN / (K_mCMDN + Cai)^2 + Tn_max * K_mTn / (K_mTn + Cai)^2) * ((-1) * A_cap * (i_CaCa + i_Ca_T - 2 * i_NaCa + i_p_Ca + i_Ca_b) / (2 * V_myo * F) + i_rel * V_JSR / V_myo + (i_leak - i_up) * V_NSR / V_myo)
Component ionic_concentrations
  values: Nai = 13.3649 millimolar, Nao = 140 millimolar, Ki = 141.057 millimolar, Ko = 5.4 millimolar
  d(Nai)/dtime = (-1) * (i_Na + i_CaNa + i_Na_b + i_ns_Na + i_NaCa * 3 + i_NaK * 3) * A_cap / (V_myo * F)
  d(Ki)/dtime = (-1) * (I_st + i_CaK + i_Kr + i_Ks + i_K1 + i_Kp + i_K_Na + i_K_ATP + i_to + i_ns_K + (-i_NaK) * 2) * A_cap / (V_myo * F)
Component geometry
  values: preplength = 0.1 mm, radius = 0.011 mm, A_cap = 0.0001534 cm2
  volume = pi * preplength * radius^2
  V_myo = 0.68 * volume
  V_JSR = 0.0048 * volume
  V_NSR = 0.0552 * volume